# Primary lateral sclerosis juvenile
Organism: Homo sapiens
Source: DisGeNet, disease

Members (2):
- ALS2, ERLIN2